Pathway figure: PDGF effects in periosteum derived progenitor cells and its interaction with BMP2/Smad signaling
Paper: PDGF Modulates BMP2‐Induced Osteogenesis in Periosteal Progenitor Cells. Xi Wang, et al. JBMR Plus. 2019 May;3(5):e10127. PMC6524680, F6
Possible Homo sapiens genes, matched automatically to the figure's text: PDGFRA, PDGFRB, SMAD5, SMAD1

Caption: Proposed mechanism of PDGF effects in periosteum derived progenitor cells and its interaction with BMP2/Smad signaling. The binding of PDGF with its receptors, mainly through PDGFRβ, activate multiple signaling (including ERK1/2 MAPK and PI3K/AKT pathways) in PDCs. It promotes the proliferation and prevents the apoptosis of PDCs. During osteogenic differentiation, however, PDGF signaling blocks the canonical BMP2/Smad pathway, inhibiting the target gene expression thus osteogenesis of PDCs.
